Reaction: an L-alpha-amino acid (MNXM381) + 2-Oxo-10-methylthiodecanoic acid (MNXM5486) = a 2-oxo acid + Hexahomomethionine (MNXM730718)
Not balanced or not checked.
Compounds:
- an L-alpha-amino acid (MNXM381; chebi:59869), C2H4NO2*, charge 0, SMILES [*][C@H]([NH3+])C(=O)[O-]
- 2-Oxo-10-methylthiodecanoic acid (MNXM5486; chebi:80977), C11H20O3S, charge 0, SMILES CSCCCCCCCCC(=O)C(=O)O
- a 2-oxo acid (named as in the source reaction)
- Hexahomomethionine (MNXM730718; keggC:C17233), C11H23NO2S, charge 0, SMILES CSCCCCCCCC[C@@H](N)C(=O)O

The same reaction in each source database:
- KEGG: 2-Oxo-10-methylthiodecanoic acid + L-Amino acid <=> Hexahomomethionine + 2-Oxo acid

Names: hexahomomethionine:2-oxo-acid aminotransferase
EC numbers: 2.6.1.-
Source identifiers: KEGG R08647
MetaNetX MNXR150365
